Pathway figure: An environmental DNA-derived type II polyketide biosynthetic pathway encodes the biosynthesis of the novel pentacyclic polyketide, erdacin
Paper: An environmental DNA-derived type II polyketide biosynthetic pathway encodes the biosynthesis of the novel pentacyclic polyketide, erdacin. Ryan W. King, et al. Angew Chem Int Ed Engl. ;48(34):6257-6261. PMC2930765, F3
Candidate Homo sapiens genes, from OCR of the figure and alias matching: ALDOA, KDELR1, CYP19A1, ALDOC, ALDOB, KDELR2

Caption: a. The Erd gene cluster (GenBank accession number FJ719113) and the location of key transposon insertions discussed in the text. b. A retrobiosynthetic analysis of erdacin suggests that it might arise from two 13-carbon monomers, however, only 16-carbon compounds accumulate in transposon knockouts of early post miminal PKS genes. A proposed biosynthetic scheme for the formation of erdacin from an octaketide precursor is shown. Compounds 1-4 were isolated from wild type and mutant V167 cultures. Shown in brackets are juglomycin F (4) and a hypothetical 13-carbon polyketide which together have carbon skeletons that accout for the upper and lower halves of erdacin, respectively. c. The Erd minimal PKS genes are related to minimal PKS genes involved in the biosynthesis of the two structurally distinct octaketide dimers naphthocyclinone (5) and actinorhodin (6).
